LPS lipid A biosynthesis in Bordetella parapertussis (strain 12822 / ATCC BAA-587 / NCTC 13253)

Class: Bacterial outer membrane biogenesis

Member: Bifunctional protein GlmU, gene glmU (BPP4229), UniProt Q7W321, EC 2.7.7.23, 2.3.1.157
  alpha-D-glucosamine 1-phosphate + acetyl-CoA = N-acetyl-alpha-D-glucosamine 1-phosphate + CoA + H(+) [RHEA:13725]
  N-acetyl-alpha-D-glucosamine 1-phosphate + UTP + H(+) = UDP-N-acetyl-alpha-D-glucosamine + diphosphate [RHEA:13509]
  Cofactors: Mg(2+)
  Location: Cytoplasm
  Evidence for the pathway: by sequence model
Member: Lipid-A-disaccharide synthase, gene lpxB (BPP1540), UniProt Q7WA47, EC 2.4.1.182
  a lipid X + a UDP-2-N,3-O-bis[(3R)-3-hydroxyacyl]-alpha-D-glucosamine = a lipid A disaccharide + UDP + H(+) [RHEA:67828]
  Function: Condensation of UDP-2,3-diacylglucosamine and 2,3-diacylglucosamine-1-phosphate to form lipid A disaccharide, a precursor of lipid A, a phosphorylated glycolipid that anchors the lipopolysaccharide to the outer membrane of the cell.
  Evidence for the pathway: by sequence model
Member: UDP-3-O-acylglucosamine N-acyltransferase, gene lpxD (BPP1537), UniProt Q7WA50, EC 2.3.1.191
  a UDP-3-O-[(3R)-3-hydroxyacyl]-alpha-D-glucosamine + a (3R)-hydroxyacyl-[ACP] = a UDP-2-N,3-O-bis[(3R)-3-hydroxyacyl]-alpha-D-glucosamine + holo-[ACP] + H(+) [RHEA:53836]
  Evidence for the pathway: by sequence model
